Pyruvate fermentation to lactate in Schizosaccharomyces pombe (strain 972 / ATCC 24843) (Fission yeast)

Class: Fermentation

Sub-pathway: (S)-lactate from pyruvate
Step 1 of 1: Probable L-lactate dehydrogenase, gene SPAC186.08c, UniProt Q9P7P7, EC 1.1.1.27
  (S)-lactate + NAD(+) = pyruvate + NADH + H(+) [RHEA:23444]
  Location: Cytoplasm
